# Major facilitator superfamily, Vesicular transporter
Organism: Homo sapiens
Source: UniProt family, family

Members (3):
1. SLC18A1, SLC18A2, SLC18A3